Relations of Homo sapiens LINC00102 in Comparative Toxicogenomics Database, through Pathway Commons

LINC00102 is affected by cisplatin [PMID 27392435]; propofol [PMID 35238236].